RutR3 regulon
Pseudomonas stutzeri A1501, RegPrecise 3

Biological process: Pyrimidine utilization
Effector: Uracil
Regulator family: TetR
Regulator locus tag: PST_3101
Regulog: RutR3 - Pseudomonadaceae
Regulator type: Transcription factor
Regulation mode: repressor
Size: 4 genes in 1 operons
Method: comparative genomics reconstruction; positions are relative to the first gene's start codon

Regulated operons:
Operon xdhA-xdhB-xdhC-guaD
  Sites: CATTGACTTTTGAGTCAGGA at -234 (score 4.2); AGTTGACCGAAAAGTCAGAT at -211 (score 5.8)
  xdhA (PST_3081): Xanthine dehydrogenase, iron-sulfur cluster and FAD-binding subunit A (1.17.1.4)
  xdhB (PST_3082): Xanthine dehydrogenase, molybdenum binding subunit (EC 1.17.1.4)
  xdhC (PST_3083): XdhC protein (assists in molybdopterin insertion into xanthine dehydrogenase)
  guaD (PST_3084): Guanine deaminase (EC 3.5.4.3)
